Organism: Mycobacterium marinum (strain ATCC BAA-535 / M)

Sub-pathway: N-acetyl-alpha-D-glucosamine 1-phosphate from alpha-D-glucosamine 6-phosphate (route II)
Step 2 of 2: Bifunctional protein GlmU, gene glmU (MMAR_4467), UniProt B2HDJ0, EC 2.7.7.23, 2.3.1.157
  alpha-D-glucosamine 1-phosphate + acetyl-CoA = N-acetyl-alpha-D-glucosamine 1-phosphate + CoA + H(+) [RHEA:13725]
  N-acetyl-alpha-D-glucosamine 1-phosphate + UTP + H(+) = UDP-N-acetyl-alpha-D-glucosamine + diphosphate [RHEA:13509]
  Cofactors: Mg(2+)
  Location: Cytoplasm
  Evidence for the pathway: by sequence model

Sub-pathway: UDP-N-acetyl-alpha-D-glucosamine from N-acetyl-alpha-D-glucosamine 1-phosphate
Step 1 of 1: Bifunctional protein GlmU, gene glmU (MMAR_4467), UniProt B2HDJ0, EC 2.7.7.23, 2.3.1.157
  alpha-D-glucosamine 1-phosphate + acetyl-CoA = N-acetyl-alpha-D-glucosamine 1-phosphate + CoA + H(+) [RHEA:13725]
  N-acetyl-alpha-D-glucosamine 1-phosphate + UTP + H(+) = UDP-N-acetyl-alpha-D-glucosamine + diphosphate [RHEA:13509]
  Cofactors: Mg(2+)
  Location: Cytoplasm
  Evidence for the pathway: by sequence model

Pathway: UDP-N-acetyl-alpha-D-glucosamine biosynthesis (nucleotide-sugar biosynthesis) in Mycobacterium marinum (strain ATCC BAA-535 / M).
